L-histidine biosynthesis in Salmonella schwarzengrund (strain CVM19633)

Class: Amino-acid biosynthesis

Sub-pathway: L-histidine from 5-phospho-alpha-D-ribose 1-diphosphate
Step 1 of 9: ATP phosphoribosyltransferase, gene hisG (SeSA_A2299), UniProt B4TMR4, EC 2.4.2.17
  1-(5-phospho-beta-D-ribosyl)-ATP + diphosphate = 5-phospho-alpha-D-ribose 1-diphosphate + ATP [RHEA:18473]
  Cofactors: Mg(2+)
  Regulation: Feedback inhibited by histidine.
  Location: Cytoplasm
  Function: Catalyzes the condensation of ATP and 5-phosphoribose 1-diphosphate to form N'-(5'-phosphoribosyl)-ATP (PR-ATP). Has a crucial role in the pathway because the rate of histidine biosynthesis seems to be controlled primarily by regulation of HisG enzymatic activity.
  Evidence for the pathway: by sequence model
Step 4 of 9: 1-(5-phosphoribosyl)-5-[(5-phosphoribosylamino)methylideneamino] imidazole-4-carboxamide isomerase, gene hisA (SeSA_A2304), UniProt B4TMR9, EC 5.3.1.16
  1-(5-phospho-beta-D-ribosyl)-5-[(5-phospho-beta-D-ribosylamino)methylideneamino]imidazole-4-carboxamide = 5-[(5-phospho-1-deoxy-D-ribulos-1-ylimino)methylamino]-1-(5-phospho-beta-D-ribosyl)imidazole-4-carboxamide [RHEA:15469]
  Location: Cytoplasm
  Evidence for the pathway: by sequence model
Step 5 of 9: Imidazole glycerol phosphate synthase subunit HisF, gene hisF (SeSA_A2305), UniProt B4TMS0, EC 4.3.2.10
  5-[(5-phospho-1-deoxy-D-ribulos-1-ylimino)methylamino]-1-(5-phospho-beta-D-ribosyl)imidazole-4-carboxamide + L-glutamine = D-erythro-1-(imidazol-4-yl)glycerol 3-phosphate + 5-amino-1-(5-phospho-beta-D-ribosyl)imidazole-4-carboxamide + L-glutamate + H(+) [RHEA:24793]
  Location: Cytoplasm
  Function: IGPS catalyzes the conversion of PRFAR and glutamine to IGP, AICAR and glutamate. The HisF subunit catalyzes the cyclization activity that produces IGP and AICAR from PRFAR using the ammonia provided by the HisH subunit.
  Evidence for the pathway: by sequence model
Step 7 of 9: Histidinol-phosphate aminotransferase, gene hisC (SeSA_A2301), UniProt B4TMR6, EC 2.6.1.9
  L-histidinol phosphate + 2-oxoglutarate = 3-(imidazol-4-yl)-2-oxopropyl phosphate + L-glutamate [RHEA:23744]
  Cofactors: pyridoxal 5'-phosphate
  Evidence for the pathway: by sequence model
